# L-tyrosine zwitterion
Type: small molecule
Organism: Homo sapiens
Identifier: CHEBI:58315

Targets:
L-tyrosine zwitterion (small molecule) up-regulates the quantity of 3-iodo-L-tyrosine (small molecule) as its precursor. PMID 16098474